A drug group

Class:
Cardiovascular agent
DG01456  Adrenergic receptor agonist
DG01455  beta-Adrenergic receptor agonist
DG01452  beta2-Adrenergic receptor agonist
Metabolizing enzyme substrate
DG02913  CYP3A4 substrate
Transporter substrate
DG01665  ABCB1 (P-GP) substrate

The drug group described above: Indacaterol
KEGG drug group DG01057

Members:
D09318  Indacaterol (USAN/INN)
D09319  Indacaterol maleate (JAN/USAN)  <JP/US>
D11009  Indacaterol acetate (JAN)

Comment:
ATC code: R03AC18
